Pathway figure: Proteasomal inhibition triggers viral oncoprotein degradation via autophagy-lysosomal pathway
Paper: Proteasomal inhibition triggers viral oncoprotein degradation via autophagy-lysosomal pathway. Chandrima Gain, et al. PLoS Pathog. 2020 Feb;16(2):e1008105. PMC7058366, Fig 11
Text mining of the figure suggests these Homo sapiens genes: AMH

Caption: Due to uncontrolled cell proliferation, cancer cells often encounter excess mis-/un-folded protein aggregates, which are subsequently labeled with either K48-linked or K63-linked polyubiquitination for proteolytic degradation. While K48-linked ubiquitin chains are targeted for the proteasomal pathway, K63-linked directs autophagy mediated protein degradation. Upon proteasomal inhibition, EBV oncoprotein EBNA3C is predominantly tagged with K63-linked polyubiquitin chains, translocated to cytoplasm by an unknown mechanism and degraded through autophagy-lysosomal pathway. The N-terminal domain plays a central role in EBNA3C’s degradation through autophagy mechanism by participating within the p62-LC3B complex. Suppression of autophagy pathway (Beclin1 and p62 knockdown or chloroquine (CQ)/bafilomycin treatment) reverses EBNA3C degradation in response to proteasomal inhibition. Additionally, proteasomal inhibitors (such as MG132) induce both autophagy and viral gene transcription that eventually activate viral lytic replication. The results provide foundation to exploit proteasome inhibitors as potential therapeutic approach for EBV associated B-cell lymphomas, where EBNA3C is expressed, typically diagnosed in immunocompromised individuals.
